Staphylococcus aureus N315 (BioModels MODEL2007150001): Citrate cycle (TCA cycle)
Organism: Staphylococcus aureus
18 reactions and 18 genes.
The model assigns no subsystems; reactions are grouped by the KEGG pathway of their KEGG reaction, so a group may be only a fragment of its pathway.

1. (S)-malate:NAD+ oxidoreductase (R00342), EC 1.1.1.37, 1.1.1.299
   (S)-Malate + NAD+ <=> Oxaloacetate + NADH + H+  (cytosol)

2. (S)-Malate:(acceptor) oxidoreductase (R00361), EC 1.1.5.4
   (S)-Malate + Acceptor <=> Oxaloacetate + Reduced acceptor  (cytosol)
   Genes: SA2155 or SA2400

3. Citrate oxaloacetate-lyase ((pro-3S)-CH2COO- -> acetyl-CoA) (R00351), EC 2.3.3.1, 2.3.3.3, 2.3.3.16
   Citrate + CoA <=> Acetyl-CoA + H2O + Oxaloacetate  (cytosol)
   Genes: SA1518

4. acetyl-CoA:enzyme N6-(dihydrolipoyl)lysine S-acetyltransferase (R02569), EC 2.3.1.12
   Acetyl-CoA + Dihydrolipoamide <=> CoA + S-Acetyldihydrolipoamide  (cytosol)
   Genes: SA0945

5. 2-(alpha-Hydroxyethyl)thiamine diphosphate:lipoamide (R03270), EC 1.2.4.1
   2-(alpha-Hydroxyethyl)thiamine diphosphate + Lipoamide <=> S-Acetyldihydrolipoamide + Thiamin diphosphate  (cytosol)
   Genes: SA0943-1 or SA0944

6. pyruvate:thiamin diphosphate acetaldehydetransferase (R00014), EC 1.2.4.1, 2.2.1.6, 4.1.1.1
   2-(alpha-Hydroxyethyl)thiamine diphosphate + CO2 <=> Thiamin diphosphate + Pyruvate  (cytosol)
   Genes: SA0943-1 or SA0944 or SA1859 or SA1860 or SA2008

7. Pyruvate:carbon-dioxide ligase (ADP-forming) (R00344), EC 6.4.1.1
   ATP + Pyruvate + HCO3- <=> ADP + Orthophosphate + Oxaloacetate  (cytosol)
   Genes: SA0963

8. ATP:oxaloacetate carboxy-lyase (transphosphorylating) (R00341), EC 4.1.1.49
   ATP + Oxaloacetate <=> ADP + Phosphoenolpyruvate + CO2  (cytosol)
   Genes: SA1609

9. 2-Oxoglutarate:Thiamin diphosphate 2-oxidoreductase(decarboxylating (R00621), EC 1.2.4.2
   2-Oxoglutarate + Thiamin diphosphate <=> 3-Carboxy-1-hydroxypropyl-ThPP + CO2  (cytosol)
   Genes: SA1245

10. 3-Carboxy-1-hydroxypropyl-ThPP:lipoamde (R03316), EC 1.2.4.2
   3-Carboxy-1-hydroxypropyl-ThPP + Lipoamide <=> S-Succinyldihydrolipoamide + Thiamin diphosphate  (cytosol)
   Genes: SA1245

11. succinyl-CoA:enzyme N6-(dihydrolipoyl)lysine S-succinyltransferase (R02570), EC 2.3.1.61
   Succinyl-CoA + Dihydrolipoamide <=> CoA + S-Succinyldihydrolipoamide  (cytosol)
   Genes: SA1244

12. Isocitrate:NAD+ oxidoreductase (decarboxylating) (R00709), EC 1.1.1.41, 1.1.1.286
   Isocitrate + NAD+ <=> 2-Oxoglutarate + CO2 + NADH + H+  (cytosol)

13. Oxalosuccinate:NADP+ oxidoreductase (decarboxylating) (R00268), EC 1.1.1.42
   Oxalosuccinate + NADP+ <=> 2-Oxoglutarate + CO2 + NADPH + H+  (cytosol)
   Genes: SA1517

14. Isocitrate:NADP+ oxidoreductase (decarboxylating) (R01899), EC 1.1.1.42
   Isocitrate + NADP+ <=> Oxalosuccinate + NADPH + H+  (cytosol)
   Genes: SA1517

15. (S)-Malate hydro-lyase (R01082), EC 4.2.1.2
   (S)-Malate <=> Fumarate + H2O  (cytosol)
   Genes: SA1669

16. citrate hydro-lyase (R01325), EC 4.2.1.3
   Citrate <=> cis-Aconitate + H2O  (cytosol)
   Genes: SA1184

17. isocitrate hydro-lyase (R01900), EC 4.2.1.3
   Isocitrate <=> cis-Aconitate + H2O  (cytosol)
   Genes: SA1184

18. Succinate:CoA ligase (ADP-forming) (R00405), EC 6.2.1.5
   ATP + Succinate + CoA <=> ADP + Orthophosphate + Succinyl-CoA  (cytosol)
   Genes: SA1088 or SA1089

Genes: SA1517, SA2155, SA2400, SA0943-1, SA0944, SA1859, SA1860, SA2008, SA1245, SA0945, SA1244, SA1518, SA1609, SA1669, SA1184, SA1088, SA1089, SA0963